Regulon: FruR regulon
Organism: Lactobacillus plantarum WCFS1
Source: RegPrecise 3
Regulator type: Transcription factor
Regulation mode: repressor
Size: 3 genes in 1 operons
Method: comparative genomics reconstruction; positions are relative to the first gene's start codon
Biological process: Fructose utilization
Effector: Fructose-6-phosphate
Regulator family: DeoR
Regulator locus tag: lp_2095
Regulog: FruR - Lactobacillaceae

Regulated operons:
- fruR-fruB-fruA. Sites: TGGATTATTTTGACGGTTTT at -82 (score 5.2); TGACGGTTTTTGAAGGTTTT at -72 (score 5.7). Genes: fruR (lp_2095): Fructose utilization transcriptional regulator FruR, DeoR family; fruB (lp_2096): 1-phosphofructokinase (EC 2.7.1.56); fruA (lp_2097): Fructose-specific PTS, EIIABC component (EC 2.7.1.69).
